Calcitonin Gene-Related Peptide Regulates Cardiomyocyte Survival through Regulation of Oxidative Stress by PI3K/Akt and MAPK Signaling Pathways
Calcitonin Gene-Related Peptide Regulates Cardiomyocyte Survival through Regulation of Oxidative Stress by PI3K/Akt and MAPK Signaling Pathways. Nsini A. Umoh, et al. Ann Clin Exp Hypertens. 2014 Jan-Mar;2(1):1007. PMC4251564, F5

P38-MAPK and ERK1/2-MAPK are activated by CGRP1-37 in an Akt-independent and dependent manner, respectively. The activation levels of the latter versus the level of oxidative stress may dictate the overall cellular response to CGRP1-37. Filled arrows designate an inhibitory action, while unfilled arrows denote an activation process.

Candidate Homo sapiens genes, from OCR of the figure and alias matching: MAPK9, MAPK11, MAPK12, PIK3CG, AKT1, MAPK13, MAPK14, MAPK3, MAPK8, AKT3, S100A12, MAPK10, PIK3CB, AKT2, PIK3R6, MAPK1, PIK3R4, PIK3R5, PIK3CA, PIK3CD, PIK3R3, SOD3
